GPH1 (SGD:S000006364)
GO-CAM causal activity model. Organism: Saccharomyces cerevisiae S288C.

Annotated activities:
- GPH1 has glycogen phosphorylase activity [direct assay: PMID 1613787]
- GPH1 acts in glycogen catabolic process [mutant phenotype: PMID 2657401]
Other statements:
- GPH1 (located in cytoplasm) [high throughput direct assay: PMID 14562095]